Pathway figure: A model of autophagy regulation upon stress exposure in plants
Paper: Regulation of autophagy through SnRK1 and TOR signaling pathways. Yunting Pu, et al. Plant Signal Behav. 2017;12(12):e1395128. PMC5792129, F1

Caption: A model of autophagy regulation upon stress exposure in plants. Autophagy is induced by different stress conditions through distinct pathways. Nutrient deficiency, salt and osmotic stress activate SnRK1, which negatively regulates the TOR complex. TOR inhibits autophagy through inhibition of ATG1 or other unknown downstream regulators. Osmotic stress can also induce autophagy through a SnRK1-independent pathway that inhibits the TOR complex. Oxidative stress induces autophagy through SnRK1 and ATG1, independently of TOR. ER stress induces autophagy through SnRK1 and IRE1b, and is TOR-independent. It is unclear whether SnRK1 and IRE1b regulate autophagy via two parallel pathways or within the same pathway, and their order of action is unknown. Arrows are color-coded according to the stress condition to which they apply. Solid arrows indicate pathways with experimental evidence, while dashed arrows indicate potential pathways that need future investigation.
